Pisd-ps1: innate immunity interactions
Curated in InnateDB. Organism: Mus musculus.

Zfp322a interacts with Pisd-ps1 (physical association; Pisd-ps1 dna). chromatin immunoprecipitation array, embryonic stem cell line, PMID 24550733